A biochemical reaction

[Equation]
O-Acetyl-L-homoserine + Thiosulfate + Thioredoxin + H+ <=> L-Homocysteine + Sulfite + Thioredoxin disulfide + Acetate

[Compounds]
* Acetate (C00033, C2H4O2)
* H+ (C00080, H)
* Sulfite (C00094, H2SO3)
* L-Homocysteine (C00155, C4H9NO2S)
* Thiosulfate (C00320, HS2O3)
* Thioredoxin (C00342, C10H14N4O4S2R4)
* Thioredoxin disulfide (C00343, C10H12N4O4S2R4)
* O-Acetyl-L-homoserine (C01077, C6H11NO4)

[Substrate-product pairs]
* Thioredoxin / Thioredoxin disulfide (RC00013)
* Acetate / O-Acetyl-L-homoserine (RC00020)
* Sulfite / Thiosulfate (RC02813)
* L-Homocysteine / O-Acetyl-L-homoserine (RC02848)

[Pathways]
* Cysteine and methionine metabolism (map00270)
* Metabolic pathways (map01100)

Name of this reaction: O-acetyl-L-homoserine acetate-lyase (L-homocysteine forming)
KEGG reaction R02026

[Orthologs]
* cystathionine gamma-synthase (metB, K01739): budding yeast STR2, HSU1, YML082W; Arabidopsis AT1G33320, MTO1; E. coli metB
* O-acetylhomoserine (thiol)-lyase (metY, K01740)

[Comment]
* multi-step reaction (similar to R01287)
